Organism: Mus musculus
Source: CORUM 5.0

Subunits:
Ncoa1
Nfkb1
Rela

Complex: Ncoa1-Nfkb1-Rela complex